Text mining of the figure suggests these Homo sapiens genes: TNF, TRADD, RIPK1, FADD, RIPK3, MLKL

Caption: TNF is a pleiotropic cytokine playing a key role in infection and tissue injury. TNF has a role not only in inflammation, since, under some conditions, as a consequence of TNFR1 ligation, it can also trigger regulated cell death pathways such as apoptosis or necroptosis
Paper: Necroptosis and neutrophil-associated disorders. Xiaoliang Wang, et al. Cell Death Dis. 2018 Feb;9(2):111. PMC5833577, F4
Pathway figure: Necroptosis signaling by TNFR1 stimulation via TNF
